Pathway figure: Regulatory mechanism of the VEGF signal pathway in different groups
Paper: Characterization of inflammatory factor-induced changes in mesenchymal stem cell exosomes and sequencing analysis of exosomal microRNAs. Chen Huang, et al. World J Stem Cells. 2019 Oct 26;11(10):859-890. PMC6828590, Figure 13
Text mining of the figure suggests these Homo sapiens genes: MT-CO2, CDC42, SRC, PIR, CASP9, BAD

Caption: Regulatory mechanism of the VEGF signal pathway in different groups. A: Vascular cell adhesion molecule-1 group; B: Tumor necrosis factor α group; C: Interleukin 6 group. Up-regulated genes are marked with red borders and down-regulated genes with green borders. Unchanged genes are marked with black borders.
